# F-box protein 39
KEGG ortholog K10314
Symbol: FBXO39

Functional classification
* KEGG Orthology (KO) > Brite Hierarchies > Protein families: genetic information processing > Ubiquitin system
* Ubiquitin system > Ubiquitin ligases (E3) > Multi subunit type E3 > SCF complex > Target recognizing subunit (F-box)

Genes in model organisms
* Homo sapiens (human): FBXO39
* Mus musculus (house mouse): Fbxo39
* Drosophila melanogaster (fruit fly): CG11044
* Caenorhabditis elegans (nematode): K02A6.3
* Rattus norvegicus (rat): Fbxo39

References
* Motalebzadeh J et al. Prognostic Value of FBXO39 and ETS-1 but not BMI-1 in Iranian Colorectal Cancer Patients Asian Pac J Cancer Prev 19:1357-1362 (2018) doi:10.22034/APJCP.2018.19.5.1357
